MNXR173705: 9,10-dihydroxystearate,NADPH:oxygen oxidoreductase (18-hydroxylating)

Reaction: 9R,10R-dihydroxyoctadecanoate (MNXM1364096) + 2 H(+) (MNXM1) + O2 (MNXM735438) + NADPH (MNXM738702) = NADP(+) (MNXM5) + 9,10,18-trihydroxyoctadecanoic acid (MNXM6981) + H2O (WATER)
Mass and charge balanced.
Compounds:
- 9R,10R-dihydroxyoctadecanoate (MNXM1364096; chebi:142837), C18H35O4, charge -1, SMILES CCCCCCCC[C@@H](O)[C@H](O)CCCCCCCC(=O)[O-]
- H(+) (MNXM1; mnx:PROTON), H, charge 1, SMILES [H+]
- O2 (MNXM735438; chebi:15379), O2, charge 0, SMILES O=O
- NADPH (MNXM738702; chebi:57783), C21H26N7O17P3, charge -4, SMILES NC(=O)C1=CN([C@@H]2O[C@H](COP(=O)([O-])OP(=O)([O-])OC[C@H]3O[C@@H](N4C=NC5=C4N=CN=C5N)[C@H](OP(=O)([O-])[O-])[C@@H]3O)[C@@H](O)[C@H]2O)C=CC1
- NADP(+) (MNXM5; chebi:58349), C21H25N7O17P3, charge -3, SMILES NC(=O)C1=CC=C[N+]([C@@H]2O[C@H](COP(=O)([O-])OP(=O)([O-])OC[C@H]3O[C@@H](N4C=NC5=C4N=CN=C5N)[C@H](OP(=O)([O-])[O-])[C@@H]3O)[C@@H](O)[C@H]2O)=C1
- 9,10,18-trihydroxyoctadecanoic acid (MNXM6981; chebi:133325), C18H36O5, charge 0, SMILES O=C(O)CCCCCCCC(O)C(O)CCCCCCCCO
- H2O (WATER; mnx:WATER), H2O, charge 0, SMILES [H]O[H]
EC numbers: 1.14.-.-; 1.14.13.-

The same reaction in each source database:
- ModelSEED rxn16300 (9,10-dihydroxystearate,NADPH:oxygen oxidoreductase (18-hydroxylating); R09461): NADPH + O2 + H+ + 9,10-Dihydroxystearic acid = H2O + NADP + 9,10,18-Trihydroxystearate
- ModelSEED rxn25853 (RXN-9807.v; 9,10-dihydroxystearate,NADPH:oxygen oxidoreductase (18-hydroxylating)): NADPH + O2 + H+ + 9,10-Dihydroxystearic acid = H2O + NADP + 9,10,18-Trihydroxystearate
